Dimethyl selenide (cpd01667) in ModelSEED biochemistry

formula C2H6Se, charge 0, mass 109.0; SMILES C[Se]C; InChIKey RVIXKDRPFPUUOO-UHFFFAOYSA-N

Synonyms: DMSe; dimethylselenide; dimethylselenium; methyl selenide

KEGG C02535; MetaCyc CPD-12005

Formed in:
- S-Adenosyl-L-methionine + Methaneselenol <=> S-Adenosyl-homocysteine + H+ + Dimethyl selenide (rxn16210, EC 2.1.1.-)
- DMSeP <=> H+ + Acrylate + Dimethyl selenide (rxn23161, EC 4.-.-.-)
- H2O + Se-Methylselenomethionine <=> NH3 + H+ + 2-Oxobutyrate + Dimethyl selenide (rxn58344)
Consumed in:
- S-Adenosyl-L-methionine + Dimethyl selenide <=> S-Adenosyl-homocysteine + Trimethylselenonium (rxn16211, EC 2.1.1.96)
- Dimethyl selenide => Selenomethionine (rxn21339)
- Dimethyl selenide => Se-Methylselenomethionine (rxn21364)